# Cacnb1 (calcium voltage-gated channel auxiliary subunit beta 1)

Organism: Rattus norvegicus
Source: PhosphoSitePlus regulatory sites

Modified sites with a known effect (2):
- S161 phosphorylation: CEVGFIPsPVKLDSL | function: activity, induced | PMID 16406008
- S348 phosphorylation: IVYIKITsPKVLQRL | domain Guanylate_kin | function: activity, induced | PMID 16406008

Protein type: Channel, calcium
UniProt: P54283
